Impact of miR-215 on cell proliferation, cell cycle, chemoresistance and EMT
Beyond Thymidylate Synthase and Dihydrofolate Reductase: Impact of Non-coding microRNAs in Anticancer Chemoresistance. Jingfang Ju. Curr Enzym Inhib. ;8(2):118-123. PMC3966314, F3

Impact of miR-215 on cell proliferation, cell cycle, chemoresistance and EMT. p53 and miR-215 forms a positive feedback regulatory mechanism to regulate cell cycle control. The expression of p53 was induced by the suppression of DTL, a critical component of the CUL4A-DDB1 E3 ubiquitin ligase complex, along with the p53 down stream gene p21. The elevated p53 in turn up-regulates the expression of miR-215. In addition to DTL, miR-215 also suppresses the expression of TS, DHFR, CDC7, MCM3, and MCM10. miR-215 triggers cell cycle arrest at the G2/M phase without triggering cell death, which contributes to chemoresistance to TS and DHFR inhibitors in CSCs. miR-215 also mediates EMT transition by targeting ZEB2 via TGFβ signaling pathway.

Automatic matches of the figure's words to Homo sapiens gene names (unchecked): ZEB2, DTL, DHFR, CDC7, MCM3
